Organism: Bacillus subtilis 168
Source: SubtiWiki

Genes in order:
1. tlpA (BSU_31250): methyl-accepting chemotaxis protein
2. mcpA (BSU_31240): methyl-accepting chemotaxis protein

Repressed by: abrB
Sigma factor: sigD

Operon: tlpA to mcpA operon
